Organism: Homo sapiens
EC: 2.4.1.17

## Reactions catalysed
Morphine + Uridine diphosphate glucuronic acid => Morphine-6-glucuronide + Uridine 5'-diphosphate
O-Desmethyltramadol + Uridine diphosphate glucuronic acid => O-Desmethyltramadol glucuronide + Uridine 5'-diphosphate
Mycophenolic acid + Uridine diphosphate glucuronic acid => Mycophenolic acid glucuronide + Uridine 5'-diphosphate
4-Hydroxytamoxifen + Uridine diphosphate glucuronic acid => 4-Hydroxytamoxifen-O-glucuronide + Uridine 5'-diphosphate
Endoxifen + Uridine diphosphate glucuronic acid => Endoxifen O-glucuronide + Uridine 5'-diphosphate
Valproic acid + Uridine diphosphate glucuronic acid => Valproic acid glucuronide + Uridine 5'-diphosphate

## Function
UDPGT is of major importance in the conjugation and subsequent elimination of potentially toxic xenobiotics and endogenous compounds.

Enzyme or complex: UDP-glucuronosyltransferase 1-8 (UGT1A8, UniProt Q9HAW9)